Type: chemical
Organism: Homo sapiens

Targets:
- [this chemical] down-regulates KIT by chemical inhibition. Other
- [this chemical] down-regulates the activity of KIT by chemical inhibition. PMID 22037378
- [this chemical] down-regulates the activity of PDGFRA by chemical inhibition. PMID 22037378
- [this chemical] down-regulates the activity of PDGFRB by chemical inhibition. PMID 22037378

Regulator: masitinib
Identifier: CHEBI:63450